Zanzalintinib
KEGG drug group DG03273

Class:
  Antineoplastic
  DG01918  Tyrosine kinase inhibitor
  DG01917  Receptor tyrosine kinase inhibitor

Members:
  D12650  Zanzalintinib (USAN/INN)
  D12651  Zanzalintinib fumarate (USAN)
